Automatic matches of the figure's words to Homo sapiens gene names (unchecked): CTNNB1, DKK1, APC, GSK3B, CDH1, KREMEN2, KREMEN1, LRP6, LRP5, RP6

Caption: We propose that LSD1 down-regulates the Wnt/β-catenin signaling pathway antagonist, DKK1, and that this down-regulation causes free β-catenin to avoid degradation and accumulate in the cytoplasm. The free β-catenin then translocated to the nucleus, activates the transcription of the signaling pathway target gene c-Myc, and finally leads to the aberrant proliferation of cells and tumorigenesis.
Paper: Lysine-Specific Demethylase 1 (LSD1/KDM1A) Contributes to Colorectal Tumorigenesis via Activation of the Wnt/Β-Catenin Pathway by Down-Regulating Dickkopf-1 (DKK1). Zebin Huang, et al. PLoS One. 2013;8(7):e70077. PMC3724785, Figure 7
Pathway figure: Lysine-Specific Demethylase 1 (LSD1/KDM1A) Contributes to Colorectal Tumorigenesis via Activation of the Wnt/Β-Catenin Pathway by Down-Regulating Dickkopf-1 (DKK1)
